Caption: The hypothetical molecular mechanism of ANTXR1 affecting erythroid cell proliferation and differentiation through wnt/β-catenin signaling pathway.
Paper: ANTXR1 Regulates Erythroid Cell Proliferation and Differentiation through wnt/β-Catenin Signaling Pathway In Vitro and in Hematopoietic Stem Cell. Tingting Jin, et al. Dis Markers. 2022;2022:1226697. PMC9440811, F7
Pathway figure: ANTXR1 Regulates Erythroid Cell Proliferation and Differentiation through wnt/Beta-Catenin Signaling Pathway In Vitro and in Hematopoietic Stem Cell
